Causal activity model. Organism: Mus musculus.

1. hormone activity, enabled by Reg3g [PMID 35263589]
   input: Extl3 [PMID 35263589]
   occurs in: extracellular region [PMID 35263589]
   part of: response to lipopolysaccharide [PMID 35263589]
   directly positively regulates (+) step 2 (Extl3 protein-hormone receptor activity) [PMID 35263589]
2. protein-hormone receptor activity, enabled by Extl3 [PMID 35263589]
   input: Xiap [PMID 35263589]
   occurs in: plasma membrane (part of microglial cell) [GO_REF:0000024]
   part of: response to lipopolysaccharide [PMID 35263589]
   directly positively regulates (+) step 3 (Xiap signaling adaptor activity) [PMID 35263589]
3. signaling adaptor activity, enabled by Xiap [PMID 35263589]
   input: Bcl10 [PMID 35263589]
   occurs in: cytoplasm (part of microglial cell) [PMID 15737931]
   part of: response to lipopolysaccharide [PMID 35263589]
   directly positively regulates (+) step 4 (Bcl10 signaling adaptor activity) [PMID 35263589]
4. signaling adaptor activity, enabled by Bcl10 [PMID 35263589]
   input: Rac1 [PMID 35263589]
   occurs in: cytoplasm (part of microglial cell) [PMID 12867038]
   part of: response to lipopolysaccharide [PMID 35263589]
   directly positively regulates (+) step 5 (Rac1 G protein activity) [PMID 35263589]
5. G protein activity, enabled by Rac1 [PMID 35263589]
   occurs in: cytoplasm (part of microglial cell) [PMID 25074804]
   part of: response to lipopolysaccharide [PMID 35263589]
   is causally upstream of, positive effect (+) step 6 (E2f1 DNA-binding transcription activator activity, RNA polymerase II-specific) [PMID 35263589]
6. DNA-binding transcription activator activity, RNA polymerase II-specific, enabled by E2f1 [PMID 35263589]
   input: Bin1 [PMID 35263589]
   occurs in: nucleus (part of microglial cell) [PMID 10082561]
   part of: response to lipopolysaccharide [PMID 35263589]
   indirectly positively regulates (+) step 7 (Bin1 signaling adaptor activity) [PMID 35263589]
7. signaling adaptor activity, enabled by Bin1 [PMID 35263589]
   occurs in: nucleus (part of microglial cell) [PMID 8782822]
   part of: response to lipopolysaccharide [PMID 35263589]
   is causally upstream of, negative effect (-) step 8 (Ido1 indoleamine 2,3-dioxygenase activity) [PMID 35263589]
8. indoleamine 2,3-dioxygenase activity, enabled by Ido1 [PMID 2419335]
   L-tryptophan zwitterion => N-formyl-L-kynurenine zwitterion [PMID 2419335]
   occurs in: cytosol (part of microglial cell) [PMID 19741271]
   part of: quinolinate biosynthetic process [PMID 2419335]
9. arylformamidase activity, enabled by Afmid [PMID 15866519]
   N-formyl-L-kynurenine zwitterion => L-kynurenine zwitterion [PMID 15866519]
   occurs in: cytosol (part of microglial cell) [PMID 15866519]
   part of: quinolinate biosynthetic process [PMID 15866519]
10. kynurenine 3-monooxygenase activity, enabled by Kmo [PMID 26752518]
   L-kynurenine zwitterion => 3-hydroxy-L-kynurenine zwitterion [PMID 26752518]
   occurs in: mitochondrial outer membrane (part of microglial cell) [GO_REF:0000024]
   part of: quinolinate biosynthetic process [PMID 26752518]
11. kynureninase activity, enabled by Kynu [GO_REF:0000024]
   3-hydroxy-L-kynurenine zwitterion => 3-hydroxyanthranilate [GO_REF:0000024]
   occurs in: cytosol (part of microglial cell) [GO_REF:0000024]
   part of: quinolinate biosynthetic process [GO_REF:0000024]
12. 3-hydroxyanthranilate 3,4-dioxygenase activity, enabled by Haao [PMID 1611505]
   3-hydroxyanthranilate => cis,cis-2-ammonio-3-(3-oxoprop-1-enyl)but-2-enedioate(1-) [PMID 1611505]
   occurs in: cytosol (part of microglial cell) [PMID 1611505]
   part of: quinolinate biosynthetic process [PMID 1611505]
   is causally upstream of, negative effect (-) step 13 (Src protein tyrosine kinase activity) [PMID 35263589]
13. protein tyrosine kinase activity, enabled by Src [PMID 8910389]
   input: Hk1 [GO_REF:0000024]
   occurs in: cytoplasm (part of neuron) [PMID 14699011]
   part of: positive regulation of glycolytic process [PMID 35263589]
   small-molecule inhibitor (-): quinolinate(2-)
   directly positively regulates (+) step 14 (Hk1 glucokinase activity) [GO_REF:0000024]
14. glucokinase activity, enabled by Hk1 [GO_REF:0000024]
   D-glucopyranose => D-glucopyranose 6-phosphate(2-) [GO_REF:0000024]
   occurs in: mitochondrial outer membrane (part of neuron) [GO_REF:0000024]
   part of: glycolytic process [GO_REF:0000024]

Gene products: Afmid, Bcl10, Bin1, E2f1, Extl3, Haao, Hk1, Ido1, Kmo, Kynu, Rac1, Reg3g, Src, Xiap

Model: Nociceptor-derived Reg3g suppresses the microglial kynurenine pathway and protects neuronal ATP production in endotoxemia (Mouse)
Curated with GO AI HUB. Nociceptor-derived Reg3g suppresses the microglial kynurenine pathway, lowering quinolinate and preserving c-Src-dependent HK1 phosphorylation and neuronal ATP production during endotoxemia (PMID:35263589).
Quinolinate (CHEBI:29959) is not the direct product of any activity in this model. HAAO outputs cis,cis-2-amino-3-carboxymuconate 6-semialdehyde (CHEBI:77612, RHEA:17953), which cyclises to quinolinate spontaneously. There is no enzyme and therefore no activity unit for that step; the quinolinate node represents its product, and the HAAO -> SRC causal edge carries the biology (PMID:35263589 Fig. 3I, S4A-S4E).
XIAP is modelled with signaling adaptor activity (GO:0035591). PMID:35263589 shows only that EXTL3 binds XIAP and XIAP binds BCL10 (Fig. 6C) and that XIAP knockdown abolishes the Reg3g effect (Fig. 6D). The function is inferred from binding plus knockdown; XIAP's established MF is E3 ubiquitin ligase activity, which this paper does not test in this pathway.